Pathway figure: Key genes and metabolic pathways in Lokiarchaeota
Paper: Subgroup level differences of physiological activities in marine Lokiarchaeota. Xiuran Yin, et al. ISME J. 2021 Mar;15(3):848-861. PMC8027215, F4
Candidate Homo sapiens genes, from OCR of the figure and alias matching: ACD, HADH, GCK, GPI, GAPDH, POR, ACADS

Caption: a Number of gene homologues in Lokiarchaeota MAGs. Lokiarchaeota MAGs marked with green indicate Loki-3 obtained from Helgoland sediment and sediment incubations. MAGs marked with blue and cyan indicate Loki-2b and Loki-2a, respectively (see Table for detail MAG information). MK-D1: Candidatus ‘Prometheoarchaeum syntrophicum’ strain MK-D1 []. Symbol “-“ indicates absence of gene in MAGs. b Proposed active pathway in Lokiarchaeota (Loki-3). Pathways were constructed based on Lokiarchaeotal MAGs obtained from this study (Table ). EMP Embden–Meyerhof–Parnas pathway, WL tetrahydromethanopterin-dependent Wood-Ljungdahl pathway. Incomplete pathways were indicated by dashed line. Pathway names associated with the colours: yellow: β-oxidation; pink: WL; light blue: EMP; purple: amino acid degradation.
